Pathway figure: 1800MHz Microwave Induces p53 and p53-Mediated Caspase-3 Activation Leading to Cell Apoptosis In Vitro
Paper: 1800MHz Microwave Induces p53 and p53-Mediated Caspase-3 Activation Leading to Cell Apoptosis In Vitro. Fuqiang Xing, et al. PLoS One. 2016;11(9):e0163935. PMC5045209, F7
Possible Homo sapiens genes, matched automatically to the figure's text: CASP2, CASP5, CASP14, CASP4, CASP9, CASP3, CASP12, TP53, CASP7, CASP8, CASP10, CASP6, CASP1

Caption: 1800MHz microwave activates p53 signaling pathway through enhancing ROS production and DNA damage, p53 further upregulates cytochrome c-mediated caspase-3 activation that leads to cell apoptosis. MW, microwave; NAC, N-acetyl-L-cysteine; ROS, reactive oxygen species.
